OAS-RNase L pathway
Activation of RNase L by Murine Coronavirus in Myeloid Cells Is Dependent on Basal Oas Gene Expression and Independent of Virus-Induced Interferon. L. Dillon Birdwell, et al. J Virol. 2016 Mar 15;90(6):3160-3172. PMC4810646, F1

OAS-RNase L pathway. (Left) Interferon induction and signaling. Viral dsRNA is produced during virus replication (1) and sensed by PRRs, such as MDA5 (2), initiating a signaling pathway leading to transcription, translation, and secretion of IFN-α/β (3). Autocrine and paracrine IFN signaling through the interferon receptor (IFNAR1) (4) stimulates the expression of ISGs (5 and 6). (Right) RNase L activation. (7) OASs sense viral dsRNA and synthesize 2-5A. (8) 2-5A binds to RNase L, inducing its dimerization and subsequent activation. (9) RNase L degrades RNA.

Candidate Homo sapiens genes, from OCR of the figure and alias matching: TYK2, JAK1, IFIT2, IFIT1, ISG15, STAT1, STAT2, IFNAR1, IFNAR2, RNASEL
